# bile salt-stimulated lipase
KEGG ortholog K12298
Symbol: CEL
EC: 3.1.1.3, 3.1.1.13

## Reactions catalysed
Cholesterol ester + H2O <=> Cholesterol + Fatty acid (R01462)
Triacylglycerol + H2O <=> 1,2-Diacyl-sn-glycerol + Fatty acid (R02250)
1,2-Diacyl-sn-glycerol + H2O <=> 1-Acylglycerol + Fatty acid (R02687)

## Pathways
Steroid biosynthesis (map00100)
Glycerolipid metabolism (map00561)
Metabolic pathways (map01100)
Biosynthesis of secondary metabolites (map01110)
Pancreatic secretion (map04972)
Fat digestion and absorption (map04975)

## Modules
Acylglycerol degradation (M00098)

## Diseases
Maturity onset diabetes of the young (MODY) (H00410)

## Functional classification
KEGG Orthology (KO) > Brite Hierarchies > Protein families: signaling and cellular processes > Exosome
Enzymes > 3. Hydrolases > 3.1  Acting on ester bonds > 3.1.1  Carboxylic-ester hydrolases > 3.1.1.3  triacylglycerol lipase
Enzymes > 3. Hydrolases > 3.1  Acting on ester bonds > 3.1.1  Carboxylic-ester hydrolases > 3.1.1.13  sterol esterase
Exosome > Exosomal proteins > Exosomal proteins of breast milk

## Genes in model organisms
Homo sapiens (human): CEL
Mus musculus (house mouse): Cel
Rattus norvegicus (rat): Cel
Danio rerio (zebrafish): cel.1, cel.2

## Cross-references
GO: 0004806 0004771

## References
Lombardo D. Bile salt-dependent lipase: its pathophysiological implications. Biochim Biophys Acta 1533:1-28 (2001) doi:10.1016/S1388-1981(01)00130-5
Whitcomb DC and Lowe ME. Human pancreatic digestive enzymes. Dig Dis Sci 52:1-17 (2007) doi:10.1007/s10620-006-9589-z
Nilsson J et al. cDNA cloning of human-milk bile-salt-stimulated lipase and evidence for its identity to pancreatic carboxylic ester hydrolase. Eur J Biochem 192:543-50 (1990) PMID:1698625
